Source: MetaCyc pathway diagram

Processes:
1. 5 (S)-methylmalonyl-CoA + 2 malonyl-CoA + H+ + 7 NADPH + (2S)-ethylmalonyl-CoA => tylactone + 8 CO2 + 3 H2O + 8 coenzyme A + 7 NADP+
   catalysed by: TylO; tylactone synthase complex (tylactone synthase 1, tylactone synthase 2, tylactone synthase 5, tylactone synthase 4, tylactone synthase 3)
2. tylactone + dTDP-α-D-mycaminose => dTDP + H+ + 5-O-β-mycaminosyltylactone
   catalysed by: tylactone mycaminosyltransferase complex (TylM3 auxiliary protein, tylactone mycaminosyltransferase)
3. O2 + 5-O-β-mycaminosyltylactone + H+ + NADPH => H2O + 20-hydroxy-5-O-mycaminosyltylactone + NADP+
   catalysed by: TylI
4. 20-hydroxy-5-O-mycaminosyltylactone + NADP+ => H+ + NADPH + 20-oxo-5-O-β-mycaminosyltylactone
   catalysed by: TylI
5. H+ + NADPH + O2 + 20-oxo-5-O-β-mycaminosyltylactone => H2O + 5-O-β-mycaminosyltylonolide + NADP+
   catalysed by: 20-oxo-5-O-mycaminosyltylactone 23-monooxygenase
6. 5-O-β-mycaminosyltylonolide + dTDP-6-deoxy-α-D-allose => demethyllactenocin + H+ + dTDP
   catalysed by: TylN
7. dTDP-β-L-mycarose + demethyllactenocin => dTDP + H+ + demethylmacrocin
   catalysed by: demethyllactenocin mycarosyltransferase
8. SAM + demethylmacrocin => H+ + macrocin + SAH
   catalysed by: TylE
9. macrocin + SAM => tylosin + H+ + SAH
   catalysed by: TylF

Pathway name: tylosin biosynthesis

Identifier: PWY-7415
